Clu (MGI:MGI:88423)
GO-CAM causal activity model. Organism: Mus musculus.

Annotated activities:
- Clu has protein binding; input Rabl2; occurs in testis [physical interaction: PMID 23055941]